Drug: Valsartan and cilnidipine
KEGG drug D10525
Also called: Atedio (TN)

Properties:
* Component: Valsartan, Cilnidipine

Efficacy:
* Antihypertensive

Metabolism:
* Enzyme: CYP3A4; CYP2C19

Class:
* Cardiovascular agent
* DG01925  Renin-angiotensin system inhibitor
* DG03231  Antihypertensive
* Metabolizing enzyme substrate
* DG01639  CYP2C19 substrate
* DG01633  CYP3A/CYP3A4 substrate
* DG02913  CYP3A4 substrate

Classification:
* Therapeutic category of drugs in Japan > 2  Agents affecting individual organs > 21  Cardiovascular agents > 214  Antihypertensives > 2149  Others
* Drug groups > Cardiovascular agent > DG01925  Renin-angiotensin system inhibitor
* Drug groups > Cardiovascular agent > DG03231  Antihypertensive
* Drug groups > Metabolizing enzyme substrate > DG01639  CYP2C19 substrate
* Drug groups > Metabolizing enzyme substrate > DG01633  CYP3A/CYP3A4 substrate > DG02913  CYP3A4 substrate
* Drug metabolizing enzymes and transporters [br08309.html] > Drug metabolizing enzymes

Comment:
* Cilnidipine is metabolized by CYP3A4 with some contribution from CYP2C19.
* Therapeutic category: 2149
* Product: D10525<JP>

Cross-references:
* PubChem: 254741487
